MNXR172980: reaction in the MetaNetX namespace

Reaction: Val-Leu-Lys + coumarin 120 = Val-Leu-Lys-7-Amino-4-methylcoumarin + H2O
Not balanced or not checked.
EC numbers: 3.4.21

The same reaction in each source database:
- SABIO-RK 15214: H2O + Val-Leu-Lys-7-Amino-4-methylcoumarin = NH2Mec + Val-Leu-Lys
